Ligand: paxilline
Type: synthetic organic

Targets:
1. KCa1.1 [Kcnma1] (channel blocker; pKi 8.7; mouse; PMID 8938726)
2. Liver X receptor-α [NR1H3] (agonist; pEC50 5.4; human; PMID 12893846)